NAD(+) biosynthesis in Aspergillus fischeri (strain ATCC 1020 / DSM 3700 / CBS 544.65 / FGSC A1164 / JCM 1740 / NRRL 181 / WB 181) (Neosartorya fischeri)

Class: Cofactor biosynthesis

Sub-pathway: quinolinate from L-kynurenine
Step 1 of 3: Kynurenine 3-monooxygenase, gene bna4, UniProt A1DMD5, EC 1.14.13.9
  L-kynurenine + NADPH + O2 + H(+) = 3-hydroxy-L-kynurenine + NADP(+) + H2O [RHEA:20545]
  Cofactors: FAD
  Location: Mitochondrion outer membrane
  Evidence for the pathway: by sequence model
Step 2 of 3: Kynureninase 1, gene bna5-1, UniProt A1DGW4, EC 3.7.1.3
  L-kynurenine + H2O = anthranilate + L-alanine + H(+) [RHEA:16813]
  3-hydroxy-L-kynurenine + H2O = 3-hydroxyanthranilate + L-alanine + H(+) [RHEA:25143]
  Cofactors: pyridoxal 5'-phosphate
  Location: Cytoplasm
  Function: Catalyzes the cleavage of L-kynurenine (L-Kyn) and L-3-hydroxykynurenine (L-3OHKyn) into anthranilic acid (AA) and 3-hydroxyanthranilic acid (3-OHAA), respectively.
  Evidence for the pathway: by sequence model
Step 2 of 3: Kynureninase 2, gene bna5-2, UniProt A1CWY1, EC 3.7.1.3
  L-kynurenine + H2O = anthranilate + L-alanine + H(+) [RHEA:16813]
  3-hydroxy-L-kynurenine + H2O = 3-hydroxyanthranilate + L-alanine + H(+) [RHEA:25143]
  Cofactors: pyridoxal 5'-phosphate
  Location: Cytoplasm
  Function: Catalyzes the cleavage of L-kynurenine (L-Kyn) and L-3-hydroxykynurenine (L-3OHKyn) into anthranilic acid (AA) and 3-hydroxyanthranilic acid (3-OHAA), respectively.
  Evidence for the pathway: by sequence model
Step 3 of 3: 3-hydroxyanthranilate 3,4-dioxygenase, gene bna1, UniProt A1DB76, EC 1.13.11.6
  3-hydroxyanthranilate + O2 = (2Z,4Z)-2-amino-3-carboxymuconate 6-semialdehyde [RHEA:17953]
  Cofactors: Fe(2+)
  Location: Cytoplasm
  Function: Catalyzes the oxidative ring opening of 3-hydroxyanthranilate to 2-amino-3-carboxymuconate semialdehyde, which spontaneously cyclizes to quinolinate.
  Evidence for the pathway: by sequence model
